Organism: Stutzerimonas stutzeri (strain A1501) (Pseudomonas stutzeri)

Member: D-alanine--D-alanine ligase, gene ddl (PST_1084), UniProt A4VII0, EC 6.3.2.4
  2 D-alanine + ATP = D-alanyl-D-alanine + ADP + phosphate + H(+) [RHEA:11224]
  Cofactors: Mg(2+), Mn(2+)
  Location: Cytoplasm
  Function: Cell wall formation.
  Evidence for the pathway: by sequence model
Member: Phospho-N-acetylmuramoyl-pentapeptide-transferase, gene mraY (PST_1079), UniProt A4VIH5, EC 2.7.8.13
  UDP-N-acetyl-alpha-D-muramoyl-L-alanyl-gamma-D-glutamyl-meso-2,6-diaminopimeloyl-D-alanyl-D-alanine + di-trans,octa-cis-undecaprenyl phosphate = di-trans,octa-cis-undecaprenyl diphospho-N-acetyl-alpha-D-muramoyl-L-alanyl-D-glutamyl-meso-2,6-diaminopimeloyl-D-alanyl-D-alanine + UMP [RHEA:28386]
  Cofactors: Mg(2+)
  Location: Cell inner membrane; Multi-pass membrane protein
  Evidence for the pathway: by sequence model
Member: Biosynthetic peptidoglycan transglycosylase, gene mtgA (PST_3986), UniProt A4VRK8, EC 2.4.99.28
  [GlcNAc-(1->4)-Mur2Ac(oyl-L-Ala-gamma-D-Glu-L-Lys-D-Ala-D-Ala)](n)-di-trans,octa-cis-undecaprenyl diphosphate + beta-D-GlcNAc-(1->4)-Mur2Ac(oyl-L-Ala-gamma-D-Glu-L-Lys-D-Ala-D-Ala)-di-trans,octa-cis-undecaprenyl diphosphate = [GlcNAc-(1->4)-Mur2Ac(oyl-L-Ala-gamma-D-Glu-L-Lys-D-Ala-D-Ala)](n+1)-di-trans,octa-cis-undecaprenyl diphosphate + di-trans,octa-cis-undecaprenyl diphosphate + H(+) [RHEA:23708]
  Location: Cell inner membrane; Single-pass membrane protein
  Function: Peptidoglycan polymerase that catalyzes glycan chain elongation from lipid-linked precursors.
  Evidence for the pathway: by sequence model
Member: UDP-N-acetylglucosamine 1-carboxyvinyltransferase, gene murA (PST_1044), UniProt A4VIE0, EC 2.5.1.7
  phosphoenolpyruvate + UDP-N-acetyl-alpha-D-glucosamine = UDP-N-acetyl-3-O-(1-carboxyvinyl)-alpha-D-glucosamine + phosphate [RHEA:18681]
  Location: Cytoplasm
  Evidence for the pathway: by sequence model
Member: UDP-N-acetylmuramate--L-alanine ligase, gene murC (PST_1083), UniProt A4VIH9, EC 6.3.2.8
  UDP-N-acetyl-alpha-D-muramate + L-alanine + ATP = UDP-N-acetyl-alpha-D-muramoyl-L-alanine + ADP + phosphate + H(+) [RHEA:23372]
  Location: Cytoplasm
  Function: Cell wall formation.
  Evidence for the pathway: by sequence model
Member: UDP-N-acetylglucosamine--N-acetylmuramyl-(pentapeptide) pyrophosphoryl-undecaprenol N-acetylglucosamine transferase, gene murG (PST_1082), UniProt A4VIH8, EC 2.4.1.227
  di-trans,octa-cis-undecaprenyl diphospho-N-acetyl-alpha-D-muramoyl-L-alanyl-D-glutamyl-meso-2,6-diaminopimeloyl-D-alanyl-D-alanine + UDP-N-acetyl-alpha-D-glucosamine = di-trans,octa-cis-undecaprenyl diphospho-[N-acetyl-alpha-D-glucosaminyl-(1->4)]-N-acetyl-alpha-D-muramoyl-L-alanyl-D-glutamyl-meso-2,6-diaminopimeloyl-D-alanyl-D-alanine + UDP + H(+) [RHEA:31227]
  Location: Cell inner membrane; Peripheral membrane protein; Cytoplasmic side
  Evidence for the pathway: by sequence model
Member: Glutamate racemase, gene murI (PST_3179), UniProt A4VPB6, EC 5.1.1.3
  L-glutamate = D-glutamate [RHEA:12813]
  Evidence for the pathway: by sequence model

Pathway: peptidoglycan biosynthesis (cell wall biogenesis) in Stutzerimonas stutzeri (strain A1501) (Pseudomonas stutzeri).
